MAPK pathway activation and therapeutic inhibition in NF1/PTPN11-mutated glioma
Durable disease control in a radiation-induced high-grade glioma harboring NF1 and PTPN11 co-mutations. Mohamed Sherief, et al. Neurooncol Adv. 2026;8(1). PMC12994696, F2

Schematic of MAPK pathway activation and therapeutic inhibition in NF1/PTPN11-mutated glioma. Under physiological conditions, MAPK signaling is tightly regulated. NF1 negatively regulates RAS activity, and SHP2 (encoded by PTPN11) remains autoinhibited until activated by upstream RTKs (left panel). In tumors with NF1 loss and activating PTPN11 mutations, RAS becomes constitutively active, leading to sustained MAPK signaling; MEK inhibition by trametinib reduces ERK activation and impairs downstream survival signaling (right panel). Abbreviations: RTK, receptor tyrosine kinase; MAPK, mitogen-activated protein kinase; NF1, neurofibromin 1; PTPN11, protein tyrosine phosphatase non-receptor type 11; SHP2, Src homology region 2-containing protein tyrosine phosphatase-2. Created in BioRender. Schreck, K. (2026) https://BioRender.com/57ob9ut
